tele-methylhistamine
organism not stated, Comparative Toxicogenomics Database, MeSH C020404

Interactions in context:
- MAOB protein affects the metabolism of tele-methylhistamine (PMID 7430361)
- MAOB protein results in increased oxidation of tele-methylhistamine (PMID 21923198)
